Reaction: Reduced trypanothione + Enzyme-Glutathione-Phosphate-Spermidine complex <-> Enzyme-Glutathione-Phosphate-Spermidine-Trypanothione complex (SABIO-RK)

Trypanosoma brucei: trypanothione synthase (EC 6.3.1.9), tryS (Q8IEX1). Source: Dissecting the catalytic mechanism of Trypanosoma brucei trypanothione synthetase by kinetic analysis and computational modeling (PMID 23814051).
  Enzyme-Glutathione-Phosphate-Spermidine complex + Reduced trypanothione => Enzyme-Glutathione-Phosphate-Spermidine-Trypanothione complex